guanosine ribonucleotides de novo biosynthesis

Organism: Saccharomyces cerevisiae S288C
Source: YeastPathways SGD 22.5

Reaction steps:
1. H2O + NAD+ + IMP <=> XMP + NADH + H+ (EC 1.1.1.205; IMP-DEHYDROG-RXN)
   enzyme: IMP dehydrogenase, encoded by IMD4 (YML056C), IMD3 (YLR432W), IMD2 (YHR216W)
2. XMP + H2O + L-glutamine + ATP => 2 H+ + L-glutamate + GMP + diphosphate + AMP (EC 6.3.5.2; GMP-SYN-GLUT-RXN)
   enzyme: GMP synthase, encoded by GUA1 (YMR217W); evidence: experimental, PMID 8112582
3. GMP + ATP <=> GDP + ADP (EC 2.7.4.8; GUANYL-KIN-RXN)
   enzyme: GMP kinase, encoded by GUK1 (YDR454C); cofactors: Mg2+; Km GDP 97 µM, ADP 17 µM, GMP 91 µM, ATP 200 µM; evidence: experimental, PMID 6118179, 1334480, 8910414
4. GDP + ATP => GTP + ADP (EC 2.7.4.6; GDPKIN-RXN)
   enzyme: GDP kinase, encoded by YNK1 (YKL067W); evidence: experimental, PMID 1659321

Genes (6): IMD4, IMD3, IMD2, GUA1, GUK1, YNK1

Identifier: PWY-7221
Pathway class: Purine Riboucleotide De Novo Biosynthesis
Part of: superpathway of guanosine nucleotides de novo biosynthesis II
Linked pathways: GTP -> guanosine deoxyribonucleotides de novo biosynthesis II; IMP -> Inosine-5'-phosphate Biosynthesis
